Gene cluster studied by experiment.
Organism: Escherichia albertii
Genome: MN443422.1, 1-32126
Loci: QFR35848.1-QFR35871.1
Evidence: sugar utilization assay, NMR, sequence homology analysis
PMID: 31622726

Genes in order:

GalF, 1-894 (+)
hydrolase, 1489-2994 (+)
Wzx, 3095-4312 (+): transporter, TC 2.A.66.2.1
glycerophosphotransferase, 4312-5499 (+)
Wzy, 5499-6719 (+)
glycosyltransferase, 6716-7567 (+): CAZyme, GT4
glycosyltransferase.CDS, 7554-8660 (+)
glycosyltransferase.CDS.1, 8657-9850 (+)
transposase, 10643-11077 (+)
transposase.CDS, 11829-12017 (+)
transposase.CDS.1, 12058-12453 (-)
transposase.CDS.2, 12591-13259 (-)
Gnd, 13569-14975 (+)
Ugd, 15216-16382 (+)
Wzz, 16528-17505 (+)
ManC, 17591-17752 (-)
ManB, 18630-20045 (+): signal transduction protein, AraC_binding
Wzm, 20069-21445 (+)
Wzt, 22241-23455 (+): transporter, TC 3.A.1.103.6
methyltransferase, 23455-24732 (+)
mannosyltransferase, 24735-28376 (+): CAZyme, GT4
glycosyltransferase.CDS.2, 28428-29585 (+)
glycosyltransferase.CDS.3, 29595-30710 (+)
HisI, 30748-31356 (-)
HisF, 31350-32126 (-)

Together, these records describe O-antigen biosynthesis locus of Escherichia albertii (PUL0047).